# cytokinin UDP glycosyltransferase (UGT76C1, UniProt Q9FI99)

Organism: Arabidopsis thaliana
EC: 2.4.1.-

## Reactions catalysed
Cis-zeatin + Uridine diphosphate glucose => Cis-zeatin-9-N-glucoside + Uridine 5'-diphosphate + Hydrogen Ion
Cis-zeatin + Uridine diphosphate glucose => Cis-zeatin-7-N-glucoside + Uridine 5'-diphosphate + Hydrogen Ion

## Function
Cytokinin UDP glycosyltransferase is an enzyme in the cytosol that catalyzes two different reactions in the cis-zeatin-N-Glucoside biosynthesis pathway whereby cis-zeatin is converted into either cis-zeatin-9-N-glucoside or cis-zeatin-7-N-glucoside. In Arabidopsis thaliana, UDP glycosyltransferase 76C2 can also catalyze this reaction.